Reaction: Mannobiose (beta-1,4) [side 1] + H(+) [side 1] + ADP [side 1] + phosphate [side 1] = Mannobiose (beta-1,4) [side 2] + ATP [side 1] + H2O [side 1]
Mass and charge balanced. Transport between compartments.
Compounds:
- Mannobiose (beta-1,4) (MNXM147141; biggM:manb)
- H(+) (MNXM1; mnx:PROTON), H, charge 1, SMILES [H+]
- ADP (MNXM40333; chebi:456216), C10H12N5O10P2, charge -3, SMILES NC1=NC=NC2=C1N=CN2[C@@H]1O[C@H](COP(=O)([O-])OP(=O)([O-])[O-])[C@@H](O)[C@H]1O
- phosphate (MNXM9; chebi:43474), HO4P, charge -2, SMILES [H]OP(=O)([O-])[O-]
- ATP (MNXM3; chebi:30616), C10H12N5O13P3, charge -4, SMILES NC1=NC=NC2=C1N=CN2[C@@H]1O[C@H](COP(=O)([O-])OP(=O)([O-])OP(=O)([O-])[O-])[C@@H](O)[C@H]1O
- H2O (WATER; mnx:WATER), H2O, charge 0, SMILES [H]O[H]

The same reaction in each source database:
- BiGG: ADP C10H12N5O10P2 [cytosol] + H+ [cytosol] + Phosphate [cytosol] + Mannobiose (beta-1,4) [cytosol] = ATP C10H12N5O13P3 [cytosol] + H2O H2O [cytosol] + Mannobiose (beta-1,4) [extracellular]

Names: Mannobiose transport via ABC transporter

Source identifiers: BiGG MANBabc
MetaNetX MNXR101393
